MNXR144495: Sulfur:oxygen oxidoreductase

Reaction: sulfur + O2 + H2O = 2 H(+) + sulfite
Mass and charge balanced.
Compounds:
- sulfur (MNXM1107418; chebi:26833), S, charge 0, SMILES S
- O2 (MNXM735438; chebi:15379), O2, charge 0, SMILES O=O
- H2O (WATER; mnx:WATER), H2O, charge 0, SMILES [H]O[H]
- H(+) (MNXM1; mnx:PROTON), H, charge 1, SMILES [H+]
- sulfite (MNXM726339; chebi:17359), O3S, charge -2, SMILES O=S([O-])[O-]
EC numbers: 1.13.11.18 (persulfide dioxygenase)

The same reaction in each source database:
- ModelSEED rxn00565 (Sulfur:oxygen oxidoreductase; R00781): H2O + O2 + S = H+ + Sulfite
